Organism: Vibrio campbellii (strain ATCC BAA-1116)

Regulator: HTH-type transcriptional regulator BetI, gene betI (VIBHAR_06181), UniProt A7N212
  Function: Repressor involved in the biosynthesis of the osmoprotectant glycine betaine. It represses transcription of the choline transporter BetT and the genes of BetAB involved in the synthesis of glycine betaine (By similarity).

Sub-pathway: betaine aldehyde from choline (cytochrome c reductase route)
Step 1 of 1: Oxygen-dependent choline dehydrogenase, gene betA (VIBHAR_06179), UniProt A7N2P9, EC 1.1.99.1, 1.2.1.8
  choline + A = betaine aldehyde + AH2 [RHEA:17433]
  betaine aldehyde + NAD(+) + H2O = glycine betaine + NADH + 2 H(+) [RHEA:15305]
  Cofactors: FAD
  Evidence for the pathway: by sequence model

Sub-pathway: betaine from betaine aldehyde
Step 1 of 1: Betaine aldehyde dehydrogenase, gene betB (VIBHAR_06180), UniProt A7N2Q0, EC 1.2.1.8
  betaine aldehyde + NAD(+) + H2O => glycine betaine + NADH + 2 H(+) [RHEA:15305]
  Cofactors: K(+)
  Evidence for the pathway: by sequence model

Pathway: betaine biosynthesis via choline pathway (amine and polyamine biosynthesis) in Vibrio campbellii (strain ATCC BAA-1116).
